One subsystem of iECNA114_1301, a genome-scale metabolic model of Escherichia coli NA114: 4 reactions and 2 genes.
The model file names no subsystems; reactions are grouped by the subsystem or pathway that their identifiers have in BiGG, VMH, KEGG or MetaCyc, so a group may be only a fragment of its pathway.

1. E. coli biomass objective function (iJO1366) - WT - with 53.95 GAM estimate
   0.000223 10-Formyltetrahydrofolate [cytosol] + 0.000223 2-Demethylmenaquinol 8 [cytosol] + 2.5e-05 [2Fe-2S] iron-sulfur cluster [cytosol] + 0.000248 [4Fe-4S] iron-sulfur cluster [cytosol] + 0.000223 5-Methyltetrahydrofolate [cytosol] + 0.000279 Acetyl-CoA [cytosol] + 0.000223 Adenosylcobalamin [cytosol] + 0.499149 L-Alanine [cytosol] + 0.000223 S-Adenosyl-L-methionine [cytosol] + 0.28742 L-Arginine [cytosol] + 0.234232 L-Asparagine [cytosol] + 0.234232 L-Aspartate [cytosol] + 54.12 ATP [cytosol] + 0.000116 Bis-molybdopterin guanine dinucleotide [cytosol] + 2e-06 Biotin [cytosol] + 0.004952 Calcium [cytosol] + 0.000223 Chorismate [cytosol] + 0.004952 Chloride [cytosol] + 0.002944 Cardiolipin (tetrahexadecanoyl, n-C16:0) [periplasm] + 0.00229 Cardiolipin (tetrahexadec-9-enoyl, n-C16:1) [periplasm] + 0.00118 Cardiolipin (tetraoctadec-11-enoyl, n-C18:1) [periplasm] + 0.000168 CoA [cytosol] + 2.4e-05 Co2+ [cytosol] + 0.008151 Core oligosaccharide lipid A [extracellular space] + 0.129799 CTP [cytosol] + 0.000674 Copper [cytosol] + 0.088988 L-Cysteine [cytosol] + 0.024805 DATP [cytosol] + 0.025612 DCTP [cytosol] + 0.025612 DGTP [cytosol] + 0.024805 DTTP [cytosol] + 0.000223 Enterochelin [cytosol] + 0.000223 FAD [cytosol] + 0.006388 Fe2+ [cytosol] + 0.007428 Iron (Fe3+) [cytosol] + 0.255712 L-Glutamine [cytosol] + 0.255712 L-Glutamate [cytosol] + 0.595297 Glycine [cytosol] + 0.154187 Glycogen [cytosol] + 0.000223 Reduced glutathione [cytosol] + 0.209121 GTP [cytosol] + 48.7529 H2O [cytosol] + 0.000223 Heme O [cytosol] + 0.092056 L-Histidine [cytosol] + 0.282306 L-Isoleucine [cytosol] + 0.18569 Potassium [cytosol] + 0.437778 L-Leucine [cytosol] + 3e-06 Lipoate (protein bound) [cytosol] + 0.333448 L-Lysine [cytosol] + 3.1e-05 Malonyl CoA [cytosol] + 0.149336 L-Methionine [cytosol] + 0.008253 Magnesium [cytosol] + 0.000223 5,10-Methylenetetrahydrofolate [cytosol] + 0.000658 Manganese [cytosol] + 7e-06 Molybdate [cytosol] + 7e-06 Molybdopterin cytosine dinucleotide [cytosol] + 7e-06 Molybdopterin guanine dinucleotide [cytosol] + 0.000223 Menaquinol 8 [cytosol] + 0.001345 Two linked disacharide tripeptide murein units (uncrosslinked, middle of chain) [periplasm] + 0.000605 Two disacharide linked murein units, tripeptide crosslinked tetrapeptide (A2pm->D-ala) (middle of chain) [periplasm] + 0.005381 Two linked disacharide tetrapeptide murein units (uncrosslinked, middle of chain) [periplasm] + 0.005448 Two disacharide linked murein units, tetrapeptide corsslinked tetrapeptide (A2pm->D-ala) (middle of chain) [periplasm] + 0.000673 Three disacharide linked murein units (tetrapeptide crosslinked tetrapeptide (A2pm->D-ala) & tetrapeptide corsslinked tetrapeptide (A2pm->D-ala)) (middle of chain) [periplasm] + 0.001787 NAD+ [cytosol] + 4.5e-05 NADH [cytosol] + 0.000112 NADP+ [cytosol] + 0.000335 NADPH [cytosol] + 0.012379 Ammonium [cytosol] + 0.000307 Nickel [cytosol] + 0.012366 Phosphatidylethanolamine (dihexadecanoyl, n-C16:0) [cytosol] + 0.031798 Phosphatidylethanolamine (dihexadecanoyl, n-C16:0) [periplasm] + 0.009618 Phosphatidylethanolamine (dihexadec-9enoyl, n-C16:1) [cytosol] + 0.024732 Phosphatidylethanolamine (dihexadec-9enoyl, n-C16:1) [periplasm] + 0.004957 Phosphatidylethanolamine (dioctadec-11-enoyl, n-C18:1) [cytosol] + 0.012747 Phosphatidylethanolamine (dioctadec-11-enoyl, n-C18:1) [periplasm] + 0.005707 Phosphatidylglycerol (dihexadecanoyl, n-C16:0) [cytosol] + 0.004892 Phosphatidylglycerol (dihexadecanoyl, n-C16:0) [periplasm] + 0.004439 Phosphatidylglycerol (dihexadec-9-enoyl, n-C16:1) [cytosol] + 0.003805 Phosphatidylglycerol (dihexadec-9-enoyl, n-C16:1) [periplasm] + 0.002288 Phosphatidylglycerol (dioctadec-11-enoyl, n-C18:1) [cytosol] + 0.001961 Phosphatidylglycerol (dioctadec-11-enoyl, n-C18:1) [periplasm] + 0.180021 L-Phenylalanine [cytosol] + 0.000223 Protoheme [cytosol] + 0.214798 L-Proline [cytosol] + 0.03327 Putrescine [cytosol] + 0.000223 Pyridoxal 5'-phosphate [cytosol] + 0.000223 Ubiquinol-8 [cytosol] + 0.000223 Riboflavin [cytosol] + 0.209684 L-Serine [cytosol] + 0.000223 Siroheme [cytosol] + 0.004126 Sulfate [cytosol] + 0.006744 Spermidine [cytosol] + 9.8e-05 Succinyl-CoA [cytosol] + 0.000223 5,6,7,8-Tetrahydrofolate [cytosol] + 0.000223 Thiamine diphosphate [cytosol] + 0.246506 L-Threonine [cytosol] + 0.055234 L-Tryptophan [cytosol] + 0.133993 L-Tyrosine [cytosol] + 5.5e-05 Undecaprenyl diphosphate [cytosol] + 0.140101 UTP [cytosol] + 0.411184 L-Valine [cytosol] + 0.000324 Zinc [cytosol] => 53.95 ADP [cytosol] + 53.95 H+ [cytosol] + 53.9459 Phosphate [cytosol] + 0.749831 Diphosphate [cytosol]
   MetaNetX MNXR142680

2. E. coli biomass objective function (iJO1366) - core - with 53.95 GAM estimate
   0.000223 10-Formyltetrahydrofolate [cytosol] + 2.6e-05 [2Fe-2S] iron-sulfur cluster [cytosol] + 0.000223 2-Octaprenyl-6-hydroxyphenol [cytosol] + 0.00026 [4Fe-4S] iron-sulfur cluster [cytosol] + 0.513689 L-Alanine [cytosol] + 0.000223 S-Adenosyl-L-methionine [cytosol] + 0.295792 L-Arginine [cytosol] + 0.241055 L-Asparagine [cytosol] + 0.241055 L-Aspartate [cytosol] + 54.1248 ATP [cytosol] + 0.000122 Bis-molybdopterin guanine dinucleotide [cytosol] + 2e-06 Biotin [cytosol] + 0.005205 Calcium [cytosol] + 0.005205 Chloride [cytosol] + 0.000576 CoA [cytosol] + 2.5e-05 Co2+ [cytosol] + 0.133508 CTP [cytosol] + 0.000709 Copper [cytosol] + 0.09158 L-Cysteine [cytosol] + 0.026166 DATP [cytosol] + 0.027017 DCTP [cytosol] + 0.027017 DGTP [cytosol] + 0.026166 DTTP [cytosol] + 0.000223 FAD [cytosol] + 0.006715 Fe2+ [cytosol] + 0.007808 Iron (Fe3+) [cytosol] + 0.26316 L-Glutamine [cytosol] + 0.26316 L-Glutamate [cytosol] + 0.612638 Glycine [cytosol] + 0.215096 GTP [cytosol] + 48.6015 H2O [cytosol] + 0.094738 L-Histidine [cytosol] + 0.290529 L-Isoleucine [cytosol] + 0.195193 Potassium [cytosol] + 0.019456 KDO(2)-lipid IV(A) [extracellular space] + 0.450531 L-Leucine [cytosol] + 0.343161 L-Lysine [cytosol] + 0.153686 L-Methionine [cytosol] + 0.008675 Magnesium [cytosol] + 0.000223 5,10-Methylenetetrahydrofolate [cytosol] + 0.000691 Manganese [cytosol] + 7e-06 Molybdate [cytosol] + 0.013894 Two disacharide linked murein units, pentapeptide crosslinked tetrapeptide (A2pm->D-ala) (middle of chain) [periplasm] + 0.001831 NAD+ [cytosol] + 0.000447 NADP+ [cytosol] + 0.013013 Ammonium [cytosol] + 0.000323 Nickel [cytosol] + 0.017868 Phosphatidylethanolamine (dihexadecanoyl, n-C16:0) [cytosol] + 0.045946 Phosphatidylethanolamine (dihexadecanoyl, n-C16:0) [periplasm] + 0.054154 Phosphatidylethanolamine (dihexadec-9enoyl, n-C16:1) [cytosol] + 0.02106 Phosphatidylethanolamine (dihexadec-9enoyl, n-C16:1) [periplasm] + 0.185265 L-Phenylalanine [cytosol] + 0.000223 Protoheme [cytosol] + 0.221055 L-Proline [cytosol] + 0.000223 Pyridoxal 5'-phosphate [cytosol] + 0.000223 Riboflavin [cytosol] + 0.215792 L-Serine [cytosol] + 0.000223 Siroheme [cytosol] + 0.004338 Sulfate [cytosol] + 0.000223 5,6,7,8-Tetrahydrofolate [cytosol] + 0.000223 Thiamine diphosphate [cytosol] + 0.253687 L-Threonine [cytosol] + 0.056843 L-Tryptophan [cytosol] + 0.137896 L-Tyrosine [cytosol] + 5.5e-05 Undecaprenyl diphosphate [cytosol] + 0.144104 UTP [cytosol] + 0.423162 L-Valine [cytosol] + 0.000341 Zinc [cytosol] => 53.95 ADP [cytosol] + 53.95 H+ [cytosol] + 53.9457 Phosphate [cytosol] + 0.773903 Diphosphate [cytosol]
   MetaNetX MNXR142681

3. ATP maintenance requirement, EC 3.6.1.5, 3.6.3.34, 3.6.3.20, 3.6.3.53, 3.6.3.8, 3.6.3.32, 3.6.4.12, 3.6.3.48, 3.6.3.40, 3.6.3.9, 3.6.3.23, 3.6.3.22, 3.6.3.54, 3.6.3.1, 3.6.1.8, 3.6.3.29, 3.6.3.17, 3.6.3.50, 3.6.3.39, 3.6.3.19, 3.6.3.4, 3.6.3.35, 3.6.3.16, 3.6.4.4, 3.6.3.37, 3.6.4.8, 3.6.3.31, 3.6.3.6, 3.6.4.5, 3.6.3.52, 3.6.3.2, 3.6.3.14, 3.6.3.51, 3.6.3.25, 3.6.3.38, 3.6.3.33, 3.6.3.43, 3.6.4.10, 3.6.4.13, 3.6.3.3, 3.6.3.10, 3.6.3.24, 3.6.3.44, 3.6.3.15, 3.6.3.5, 3.6.1.3, 3.6.1.15, 3.6.4.2, 3.6.4.3, 3.6.3.42, 3.6.3.11, 3.6.3.28, 3.6.3.30, 3.6.4.1, 3.6.4.11, 3.6.3.47, 3.6.4.6, 3.6.3.36, 3.6.3.21, 3.6.3.12, 3.6.3.18, 3.6.3.26, 3.6.3.27, 3.6.3.7, 3.6.4.9, 3.6.4.7, 3.6.3.46, 3.6.3.41, 3.6.3.49
   ATP + H2O => ADP + H+ + Phosphate  (cytosol)
   Rhea 13066, 13065; KEGG R00086; MetaNetX MNXR96131

4. Nucleoside-triphosphatase (ATP), EC 3.6.1.5, 3.6.3.34, 3.6.3.20, 3.6.3.53, 3.6.3.8, 3.6.3.32, 3.6.4.12, 3.6.3.48, 3.6.3.40, 3.6.3.9, 3.6.3.23, 3.6.3.22, 3.6.3.54, 3.6.3.1, 3.6.1.8, 3.6.3.29, 3.6.3.17, 3.6.3.50, 3.6.3.39, 3.6.3.19, 3.6.3.4, 3.6.3.35, 3.6.3.16, 3.6.4.4, 3.6.3.37, 3.6.4.8, 3.6.3.31, 3.6.3.6, 3.6.4.5, 3.6.3.52, 3.6.3.2, 3.6.3.14, 3.6.3.51, 3.6.3.25, 3.6.3.38, 3.6.3.33, 3.6.3.43, 3.6.4.10, 3.6.4.13, 3.6.3.3, 3.6.3.10, 3.6.3.24, 3.6.3.44, 3.6.3.15, 3.6.3.5, 3.6.1.3, 3.6.1.15, 3.6.4.2, 3.6.4.3, 3.6.3.42, 3.6.3.11, 3.6.3.28, 3.6.3.30, 3.6.4.1, 3.6.4.11, 3.6.3.47, 3.6.4.6, 3.6.3.36, 3.6.3.21, 3.6.3.12, 3.6.3.18, 3.6.3.26, 3.6.3.27, 3.6.3.7, 3.6.4.9, 3.6.4.7, 3.6.3.46, 3.6.3.41, 3.6.3.49
   ATP + H2O => ADP + H+ + Phosphate  (cytosol)
   Genes: ybeW or yjeQ
   Rhea 13066, 13065; KEGG R00086; MetaNetX MNXR96131

Subsystem: Biomass and maintenance functions